Pathway figure: Schematic view of HMGB1 signal transduction
Paper: Analysis and verification of the HMGB1 signaling pathway. Haijun Gong, et al. BMC Bioinformatics. 2010;11(Suppl 7):S10-S10. PMC2957678, F1
Automatic matches of the figure's words to Homo sapiens gene names (unchecked): HMGB1, MYC, MDM2, PTEN

Caption: Schematic view of HMGB1 signal transduction. Blue nodes represent tumor suppressor proteins; red nodes represent oncoproteins/lipids; brown node represents protein complex formed by oncoprotein E2F and tumor suppressor protein RB. Solid lines with arrows denote protein transcription, degradation or changes of molecular species; dashed lines with arrows denote activation processes.
